PSPC1 (paraspeckle component 1)
Signalling relations curated in SPIKE. Organism: Homo sapiens.

- Upstream: ATM regulates (effect not stated) PSPC1 by phosphorylation [Matsuoka 2007, PMID 17525332]
- Interacts with: WBP4 [PMID 16055720]; NONO (IP) [PMID 16148043, 16169070]; LRIF1 (Y2H) [PMID 16169070]; RIF1 (Y2H) [PMID 17145710]; SFPQ [PMID 16148043]; MCC (Y2H) [PMID 17145710]; TNFRSF14 (Y2H) [PMID 17145710]